CYCS
Type: protein
Organism: Homo sapiens
Identifier: P99999
Protein name: Cytochrome c

Targets:
- CYCS up-regulates the activity of Cytochrome c oxidase-Mitochondrial respiratory chain complex IV (complex). PMID 10563795
- CYCS up-regulates Oxidative_phosphorylation (phenotype) (indirect). PMID 23021218
- CYCS up-regulates the activity of APAF1 by binding. PMID 15907471, PMID 9267021, PMID 15829969, PMID 16977332
- CYCS up-regulates the activity of CASP9 by binding. PMID 9390557
- CYCS is a component of Apoptosome (complex). PMID 10206961